Relations of Homo sapiens DCAF16 in Comparative Toxicogenomics Database, through Pathway Commons
Gene-to-gene relations here were derived automatically, often by joining two papers through a shared chemical. They need not mean that one gene acts on the other.

DCAF16 has its expression controlled by NOG [PMID 27188386].
DCAF16 is affected by N(alpha)-methyl-L-tryptophan [PMID 31054353]; Nicotine [PMID 16949557]; acrylamide [PMID 32763439]; aflatoxin B1 [PMID 27153756]; all-trans-retinoic acid [PMID 33167477]; benzo[a]pyrene [PMID 27901495]; cobalt dichloride [PMID 19320972]; dorsomorphin [PMID 27188386]; hydrogen peroxide [PMID 20044591]; paracetamol [PMID 26690555]; phenylmercury acetate [PMID 27188386]; quercetin [PMID 21632981]; sunitinib [PMID 31533062]; thimerosal [PMID 27188386]; torcetrapib [PMID 23228038]; trichostatin A [PMID 26272509, 27188386]; valproic acid [PMID 23179753, 26272509, 27188386, 29154799].